Reaction: Glycerol + Feruloyl-CoA <-> Coenzyme A + 2-O-Feruloyl glyceride (SABIO-RK)

Oryza sativa: Acyltransferases (EC 2.3.1).
  - Glycerol + Feruloyl-CoA => 2-O-Feruloyl glyceride + Coenzyme A; recombinant; pH 7.5, 37 °C; concentration(Feruloyl-CoA) 1e-05 to 0.00015 M, Km(Feruloyl-CoA) 7.21e-05 ± 3.28e-05 M, kcat 0.071 ± 0.019 s^-1, concentration(unknown compound) 0.15 mg/ml, concentration(Glycerol) 0.02, kcat/Km(Feruloyl-CoA) 9.9e+04 M^-1 s^-1
Oryza sativa: Acyltransferases (EC 2.3.1), HCT4 (Q5SMM6). Source: Characterization of hydroxycinnamoyltransferase from rice and its application for biological synthesis of hydroxycinnamoyl glycerols (PMID 22285622).
  - Feruloyl-CoA + Glycerol => Coenzyme A + 2-O-Feruloyl glyceride; recombinant; pH 7.5, 37 °C; kcat/Km(Glycerol) 4.1e+04 M^-1 s^-1, concentration(unknown compound) 0.25 mg/ml, concentration(Glycerol) 1e-05 to 0.0005 M, Km(Glycerol) 8.59e-05 ± 2.83e-05 M, kcat 0.035 ± 0.009 s^-1, concentration(Feruloyl-CoA) 0.0002 M